Organism: Homo sapiens

Steps:

(1) Defective GALM doesn't convert beta-D-GAL to alpha-D-GAL
Failed reaction: it does not take place, and no products form. Normal inputs: beta-D-Gal
Takes place in: cytosol
Defective catalyst: GALM mutants, lacking its normal aldose 1-epimerase activity (EC 5.1.3.3)
Sequencing studies of galactosemia patients with no defects in GALK, GALT or GALE have identified GALM mutant alleles including GALM R82*, GALM G142R, GALM R267G and W311*. These mutations significantly reduce or eliminate protein expression and abrogate GALM enzyme activity (Wada et al, 2019; Iwasawa et al, 2019).
Where:
  beta-D-Gal = beta-D-galactose
  GALM mutants = any of GALM G142R, GALM R267G, GALM R82*, GALM W311*
References, PMID: 30451973, 30910422

Members (1): GALM

Name of the pathway: Defective GALM causes GALAC4
Reactome R-HSA-9931929

Parent pathway: Diseases associated with glycosylation precursor biosynthesis

GALM is a cytosolic enzyme that catalyzes the interconversion of beta-D-galactose to alpha-D-galactose. GALM conversion of b-GAL to a-GAL is required prior to a-GAL phosphorylation by galactokinase (GALK), the first committed step of galactose catabolism (Ai et al, 1995; Timson and Reese, 2003).
Mutations in GALM are associated with galactosemia type 4 (MIM 618881). Affected individuals generally present with mild symptoms which may include abnormal galactose levels, transient cholestasis and cataracts; more severe cases are associated with damage to kidney, liver and brain (Wada et al, 2019; Iwasawa et al, 2019; reviewed in Banford and Timson, 2021; Kikuchi et al, 2021).
References, PMID: 34842598, 30451973, 12753898, 30910422, 7542884, 33181226